A human signalling or metabolic network element (an asterisk marks a variant)

Definition:
(E6+UBE3A) -| MAGI1

Steps:
(1) (E6+UBE3A) (Alphapapillomavirus protein E6+UBE3A) inhibits MAGI1.

Perturbants:
  K21807 (E6)  E6; HPV protein E6

Genes:
  UBE3A; ubiquitin protein ligase E3A (GeneID 7337)
  MAGI1; membrane associated guanylate kinase, WW and PDZ domain containing 1 (GeneID 9223)

The network described above: HPV E6 to MAGI-PTEN signaling pathway
KEGG network element N00343, Homo sapiens
Type: Pathogen

Network maps:
  Human papillomavirus (HPV) (nt06166)

Pathways:
  Human papillomavirus infection (hsa05165)

Diseases:
  Cervical cancer (H00030)

References:
  James CD and Roberts S. Viral Interactions with PDZ Domain-Containing Proteins-An Oncogenic Trait? Pathogens 5:8 (2016) doi:10.3390/pathogens5010008
  Ganti K et al. The Human Papillomavirus E6 PDZ Binding Motif: From Life Cycle to Malignancy. Viruses 7:3530-51 (2015) doi:10.3390/v7072785
  Thomas M et al. Human papillomaviruses, cervical cancer and cell polarity. Oncogene 27:7018-30 (2008) doi:10.1038/onc.2008.351
  Subbaiah VK et al. PDZ domains: the building blocks regulating tumorigenesis. Biochem J 439:195-205 (2011) doi:10.1042/BJ20110903
